(2E,13Z,16Z,19Z,22Z,25Z)-octacosahexaenoyl-CoA (cpd40734) in ModelSEED biochemistry

formula C49H74N7O17P3S, charge -4; SMILES CC/C=C\C/C=C\C/C=C\C/C=C\C/C=C\CCCCCCCCC/C=C/C(=O)SCCNC(=O)CCNC(=O)[C@H](O)C(C)(C)COP(=O)([O-])OP(=O)([O-])OC[C@H]1O[C@@H](n2cnc3c(N)ncnc32)[C@H](O)[C@@H]1OP(=O)([O-])[O-]; InChIKey ALJKNJFIRAHTKQ-SXPOZTQLSA-J

Synonyms: (2E,13Z,16Z,19Z,22Z,25Z)-octacosahexaenoyl-coenzyme A(4-); 2trans,13cis,16cis,19cis,22cis,25cis-octacosahexaenoyl-CoA(4-); 3'-phosphonatoadenosine 5'-{3-[(3R)-3-hydroxy-4-({3-[(2-{[(2E,13Z,16Z,19Z,22Z,25Z)-octacosa-2,13,16,19,22,25-hexaenoyl]sulfanyl}ethyl)amino]-3-oxopropyl}amino)-2,2-dimethyl-4-oxobutyl] diphosphate}

ChEBI 76469

Formed in:
- (3R)-hydroxy-(13Z,16Z,19Z,22Z,25Z)-octacosapentaenoyl-CoA <=> H2O + (2E,13Z,16Z,19Z,22Z,25Z)-octacosahexaenoyl-CoA (rxn50995)
Consumed in:
- NADPH + H+ + (2E,13Z,16Z,19Z,22Z,25Z)-octacosahexaenoyl-CoA => NADP + (13Z,16Z,19Z,22Z,25Z)-octacosapentaenoyl-CoA (rxn50996)